Organism: Homo sapiens
Source: CORUM
Cell line: HEK293 cells
Purification: beta galactosidase complementation
Reference: PMID 17023202

Subunits (2):
- S1PR3 (sphingosine-1-phosphate receptor 3): Sphingosine 1-phosphate receptor 3
- GPR68 (G protein-coupled receptor 68): Ovarian cancer G-protein coupled receptor 1

Complex: GPR68-S1PR3 complex
Synonyms: OGR1-S1PR3 complex
Functions: sphingosine-1-phosphate receptor signaling pathway; G protein-coupled receptor signaling pathway
